Organism: Homo sapiens

Ligands in cell-cell communication lists:
1. Glycine: listed by MEBOCOST; metabolite transporter
2. L-Tryptophan: listed by MetaLinksDB; metabolite inhibition
3. Serotonin: listed by MetaLinksDB; metabolite inhibition

Receptor: SLC36A1
Protein name: Proton-coupled amino acid transporter 1